Model depicting the TAP42/Ser 577-dependent pathway and a partially redundant uncharacterized pathway used by TOR to down-regulate GCN2 activity when nitrogen is plentiful
Translational control by TOR and TAP42 through dephosphorylation of eIF2α kinase GCN2. Vera A. Cherkasova, et al. Genes Dev. 2003 Apr 1;17(7):859-872. PMC196024, F7

Model depicting the TAP42/Ser 577-dependent pathway and a partially redundant uncharacterized pathway used by TOR to down-regulate GCN2 activity when nitrogen is plentiful. Phosphorylation of Ser 577 inhibits the GCN2 protein kinase (PK) domain by antagonizing tRNA binding. Treatment with rapamycin inhibits TOR, leading to dephosphorylation of Ser 577 by the TAP42-regulated phosphatases SIT4/PP2A. The ensuing activation of GCN2 and eIF2α phosphorylation down-regulates general translation initiation and induces GCN4 translation. The GCN4 thus produced activates amino acid biosynthetic genes and augments the GLN3-dependent activation of genes required for catabolism of poor nitrogen sources. Because rapamycin can partially induce eIF2α phosphorylation in tap42-11 cells at 25°C even though Ser 577 remains phosphorylated, we propose that a redundant pathway exists for TOR-dependent inactivation of GCN2 that is also inhibited by rapamycin. Starvation for amino acids can lead to activation of GCN2 through binding of uncharged tRNA to the HisRS domain even under conditions of TOR-dependent Ser 577 phosphorylation.
